Lipoteichoic acid biosynthesis in Streptococcus pyogenes serotype M1

Class: Cell wall biogenesis

Member: D-alanine--D-alanyl carrier protein ligase, gene dltA (SPy_1312), UniProt Q99ZA6, EC 6.2.1.54
  holo-[D-alanyl-carrier protein] + D-alanine + ATP = D-alanyl-[D-alanyl-carrier protein] + AMP + diphosphate [RHEA:55132]
  Location: Cytoplasm
  Function: Catalyzes the first step in the D-alanylation of lipoteichoic acid (LTA), the activation of D-alanine and its transfer onto the D-alanyl carrier protein (Dcp) DltC. In an ATP-dependent two-step reaction, forms a high energy D-alanyl-AMP intermediate, followed by transfer of the D-alanyl residue as a thiol ester to the phosphopantheinyl prosthetic group of the Dcp. D-alanylation of LTA plays an important role in modulating the properties of the cell wall in Gram-positive bacteria, influencing the net charge of the cell wall.
  Evidence for the pathway: by sequence model
Member: D-alanyl carrier protein, gene dltC (SPy_1310), UniProt P63959
  Location: Cytoplasm
  Function: Carrier protein involved in the D-alanylation of lipoteichoic acid (LTA). The loading of thioester-linked D-alanine onto DltC is catalyzed by D-alanine--D-alanyl carrier protein ligase DltA. The DltC-carried D-alanyl group is further transferred to cell membrane phosphatidylglycerol (PG) by forming an ester bond, probably catalyzed by DltD. D-alanylation of LTA plays an important role in modulating the properties of the cell wall in Gram-positive bacteria, influencing the net charge of the cell wall.
  Evidence for the pathway: by sequence model
